A KEGG ortholog group

Reactions catalysed
  dTMP + H2O <=> Thymidine + Orthophosphate (R01569)
  dCMP + H2O <=> Deoxycytidine + Orthophosphate (R01664)
  dGMP + H2O <=> Deoxyguanosine + Orthophosphate (R01968)
  dAMP + H2O <=> Deoxyadenosine + Orthophosphate (R02088)
  dUMP + H2O <=> Deoxyuridine + Orthophosphate (R02102)
  Deoxynucleoside 5'-phosphate + H2O <=> Deoxynucleoside + Orthophosphate (R10776)
  2'-Deoxyinosine 5'-phosphate + H2O <=> Deoxyinosine + Orthophosphate (R12958)

Pathways
  Purine metabolism (map00230)
  Pyrimidine metabolism (map00240)
  Metabolic pathways (map01100)
  Nucleotide metabolism (map01232)

Functional classification
  Enzymes > 3. Hydrolases > 3.1  Acting on ester bonds > 3.1.3  Phosphoric-monoester hydrolases > 3.1.3.89  this ortholog

The ortholog described above: 5'-deoxynucleotidase
KEGG ortholog K08722
Symbol: yfbR
EC: 3.1.3.89

Genes in model organisms
  Escherichia coli K-12 MG1655: yfbR

Cross-references
  COG: COG1896
  GO: 0002953

References
  Zimmerman MD et al. Structural insight into the mechanism of substrate specificity and catalytic activity of an HD-domain phosphohydrolase: the 5'-deoxyribonucleotidase YfbR from Escherichia coli. J Mol Biol 378:215-26 (2008) doi:10.1016/j.jmb.2008.02.036
